fucoidan
organism not stated, Comparative Toxicogenomics Database, MeSH C007789

Fucoidan results in increased expression of protein:
- CSF2RA (PMID 15002173)

Interactions in context:
- fucoidan binds to and results in increased phosphorylation of and results in increased activity of FGFR4 protein (PMID 7774576)

Effects on cell and tissue processes:
- fucoidan results in increased neutrophil activation involved in immune response, in Neutrophils (PMID 15002173)
